Combined morphological and multi-omics analyses to reveal the developmental mechanism of Zanthoxylum bungeanum prickles
Combined morphological and multi-omics analyses to reveal the developmental mechanism of Zanthoxylum bungeanum prickles. Kexing Su, et al. Front Plant Sci. 2022;13:950084. PMC9441855, F10

Differentially accumulated metabolites (DAMs) in the biosynthetic pathway of young stem bark of Zanthoxylum bungeanum. [KEGG map: The red dots represent up-regulation, the green dots represent down-regulation, and the blue dots represent no difference. Heatmap: The color scale from blue (low) to red (high) represents the fold change values].
